# D(2) dopamine receptor (gene DRD2, UniProt P14416, HMDBP01737, locus 11q23); also called Dopamine D2 receptor

Organism: Homo sapiens
Type: enzyme
Location: Cell membrane; Multi-pass membrane protein
General function: Involved in G-protein coupled receptor protein signaling pathway
Specific function: This is one of the five types (D1 to D5) of receptors for dopamine. The activity of this receptor is mediated by G proteins which inhibit adenylyl cyclase
Domains: 7tm_1 (PF00001)

## Associated metabolites
Olanzapine; Aripiprazole (PMID 16366516, 9083792, 16925992, 16981227, 17501690, 11752352); Dopamine (PMID 17301410, 11752352); Quetiapine; Risperidone; Ziprasidone (PMID 11873706, 15726024, 7562537, 11752352, 14728084, 17848919); Cabergoline (PMID 11752352, 12464354, 12008749, 12721865, 15341508, 8951172, 11436517, 18303487); Ropinirole (PMID 11752352, 1683559, 10446316, 18691132, 10641988, 17573046); Thiethylperazine (PMID 17139284, 17016423, 15469457); Sulpiride (PMID 12010185, 7518029, 11752352); Loxapine (PMID 6239298, 15694653, 9570468, 8101879, 9342550, 8665533, 11752352); Remoxipride (PMID 11873706, 8665533, 11752352); Pramipexole (PMID 11752352, 18691132, 10641988); Promazine 5-sulfoxide (PMID 17139284, 17016423); Prochlorperazine (PMID 11752352, 16677982, 2527092, 17044574, 18534808, 18955042, 17169748); Droperidol (PMID 1549935, 2527092, 14633536, 20358234); Chlorpromazine (PMID 11103886, 11873706, 15694263, 16867246, 11752352, 20643630); Buspirone (PMID 12781354, 11421254, 11224194, 14522358, 16214127); Haloperidol (PMID 15894081, 16132064, 17134027, 11752352, 16730699, 17316700, 7520908, 20643630); Triflupromazine (PMID 17139284, 17016423); Amoxapine (PMID 1966571, 11180191); Cinnarizine (PMID 7714010, 9014432); Lisuride (PMID 11752352, 18691132); Fluphenazine (PMID 11873706, 7508675, 7828655, 11752352); Thioridazine (PMID 1978482, 7689973, 1352051, 16434058, 9292626); Ergotamine (PMID 8242725, 7665369); Apomorphine (PMID 11343576, 11752352, 11212866, 18691132, 10641988, 11692072, 11215397, 10494453); Trimipramine (PMID 8863001); Propiomazine (PMID 17139284, 17016423); Minaprine (PMID 17139284, 17016423); Trifluoperazine (PMID 11752352, 11873706, 8102973, 1676523, 15695070, 945467); Perphenazine (PMID 11873706, 7508675, 7828655, 11752352, 15007534, 2573104); Flupenthixol (PMID 11752352, 11873706, 6149133, 7498321, 1674528, 8797192, 17111172); Amantadine (PMID 8566141, 9806328, 10443547, 9098680); Mesoridazine (PMID 11752352, 16135699, 15357957); Carphenazine (PMID 4889058, 4887393, 4861216, 11752352); Acetophenazine (PMID 17139284, 17016423, 11873706, 6147851, 11752352); Promethazine (PMID 12476402); Pimozide (PMID 11752352, 11873706, 12828573, 2378927, 8082693, 8301582, 7855217, 10503726); Doxepin (PMID 7855217, 6086881); Domperidone (PMID 12010185, 15894081, 1683559, 11752352, 18970411); Pergolide (PMID 11752352, 2860228, 1674528, 18691132, 10641988, 10516878, 16842172, 3828803); Bromocriptine (PMID 12010185, 11752352, 18691132, 10641988, 10626749, 12753422, 10721819, 11444429); Metoclopramide (PMID 11752352, 8730709, 8230103, 7745844, 8981558, 9876882, 15835479); L-Dopa (PMID 17553470, 15710490, 15824260, 15728856, 18549347, 11978145, 9633680); Chlorprothixene (PMID 8101879, 1830565, 19091563, 11752352); Paliperidone (PMID 7524043, 7531353, 16119512, 16513859, 11132243, 12211096, 11752352); Yohimbine (PMID 10611634); Methotrimeprazine (PMID 15701205, 2870716, 10592235); Alizapride (PMID 7865862, 10075867, 8103596, 2943980); Acepromazine (PMID 11103886, 11873706, 15694263, 16867246, 11752352, 20643630); Molindone (PMID 17016423, 9577836, 9353417, 9342550, 11752352); Pipotiazine (PMID 11103886, 11873706, 15694263, 16867246, 11752352, 20643630, 2875894); Thioproperazine (PMID 11103886, 11873706, 15694263, 16867246, 11752352, 20643630); Thiothixene (PMID 3039860, 11103886, 11873706, 15694263, 16867246, 11752352, 20643630); Zuclopenthixol (PMID 17535043, 1822319, 8748043, 11752352); Fluspirilene (PMID 17139284, 17016423, 11752352, 11842444, 8935801); Rotigotine (PMID 18691132); Sertindole (PMID 16925508, 11752352, 19506838, 18293356, 20856607); Amisulpride (PMID 12404702, 16696579, 11873706)

## Gene Ontology
Component: integral to membrane; intrinsic to membrane; membrane part; cell part
Function: dopamine receptor activity; g-protein coupled receptor activity; g-protein coupled amine receptor activity; molecular transducer activity; signal transducer activity; receptor activity; transmembrane receptor activity
Process: signaling pathway; g-protein coupled receptor protein signaling pathway; cell surface receptor linked signaling pathway; signaling

## References
PMID 15489334, PMID 2533064, PMID 2531656, PMID 2138729, PMID 2532362, PMID 2137193, PMID 2144985, PMID 1363862, PMID 1835903, PMID 8471125, PMID 10719223, PMID 15857609, PMID 7902708, PMID 10220438, PMID 15389757